TRAM1L1 (Homo sapiens): relations recorded in Comparative Toxicogenomics Database
Pathway Commons computed the links between genes from records about chemicals. Many just mean that two genes share a chemical or a treatment in the cited papers.

TRAM1L1 is affected by CGP 52608 [PMID 28238834]; N(alpha)-methyl-L-tryptophan [PMID 31054353]; Resveratrol [PMID 23557933]; aflatoxin B1 [PMID 27153756]; aristolochic acid A [PMID 33212167]; avobenzone [PMID 31016361]; benzo[a]pyrene [PMID 27901495]; copper(II) sulfate [PMID 19549813]; cyclosporin A [PMID 20106945]; malathion [PMID 37047231]; methylmercury chloride [PMID 28001369]; methylparaben [PMID 31745603]; nickel atom [PMID 24768652, 25583101]; paracetamol [PMID 26690555]; permethrin [PMID 37047231]; quercetin [PMID 21632981]; sunitinib [PMID 31533062]; urethane [PMID 28818685]; valproic acid [PMID 23179753, 25979313, 27188386, 28001369, 29154799]; vorinostat [PMID 27188386].
TRAM1L1 is in a complex with RORA.